Organism: Aciduliprofundum boonei (strain DSM 19572 / T469)

Sub-pathway: FAD from FMN
Step 1 of 1: FAD synthase, gene ribL (Aboo_0747), UniProt B5I9H4, EC 2.7.7.2
  FMN + ATP + H(+) = FAD + diphosphate [RHEA:17237]
  Cofactors: a divalent metal cation
  Function: Catalyzes the transfer of the AMP portion of ATP to flavin mononucleotide (FMN) to produce flavin adenine dinucleotide (FAD) coenzyme.
  Evidence for the pathway: by sequence model

Pathway: FAD biosynthesis (cofactor biosynthesis) in Aciduliprofundum boonei (strain DSM 19572 / T469).
